Compound: Cerbertin
KEGG compound C08857

Properties:
  Formula: C32H44O11
  Exact mass: 604.2884
  Mol weight: 604.68

Classification:
  Phytochemical compounds > Terpenoids > Steroids > Cardanolide
  Glycosides > O-glycosides > Cardiac glycosides

Cross-references:
  CAS: 7227-00-1
  PubChem: 11050
  KNApSAcK: C00003611
  NIKKAJI: J15.416D
